Adrenochrome
Rattus norvegicus, Comparative Toxicogenomics Database, MeSH D000323

Effects on cell and tissue processes:
- [N'-(1-(2-(4-(4,4,5,5-tetramethyl-1,3,2-dioxaborolan-2-yl)benzyloxy)phenyl)ethylidene)isonicotinohydrazide co-treated with Adrenochrome] results in increased detoxification of iron ion, in Myoblasts, Cardiac, Cell Line (PMID 27744045)
- Adrenochrome affects glutathione metabolic process, in Myoblasts, Cardiac, Cell Line (PMID 27744045)
- [Adrenochrome affects glutathione metabolic process] which results in increased abundance of Glutathione Disulfide, in Myoblasts, Cardiac, Cell Line (PMID 27744045)
- N'-(1-(2-(4-(4,4,5,5-tetramethyl-1,3,2-dioxaborolan-2-yl)benzyloxy)phenyl)ethylidene)isonicotinohydrazide inhibits the reaction [Adrenochrome affects glutathione metabolic process], in Myoblasts, Cardiac, Cell Line (PMID 27744045)
- N'-(1-(2-(4-(4,4,5,5-tetramethyl-1,3,2-dioxaborolan-2-yl)benzyloxy)phenyl)ethylidene)isonicotinohydrazide inhibits the reaction [[Adrenochrome affects glutathione metabolic process] which results in increased abundance of Glutathione Disulfide], in Myoblasts, Cardiac, Cell Line (PMID 27744045)
- N'-(1-(2-(4-(4,4,5,5-tetramethyl-1,3,2-dioxaborolan-2-yl)benzyloxy)phenyl)ethylidene)isonicotinohydrazide metabolite inhibits the reaction [Adrenochrome affects glutathione metabolic process], in Myoblasts, Cardiac, Cell Line (PMID 27744045)
- N'-(1-(2-(4-(4,4,5,5-tetramethyl-1,3,2-dioxaborolan-2-yl)benzyloxy)phenyl)ethylidene)isonicotinohydrazide metabolite inhibits the reaction [[Adrenochrome affects glutathione metabolic process] which results in increased abundance of Glutathione Disulfide], in Myoblasts, Cardiac, Cell Line (PMID 27744045)
- [Plant Extracts affects metabolic process] which results in decreased abundance of Adrenochrome, in Serum (PMID 34089294)
- Adrenochrome results in increased positive regulation of cell death, in Myoblasts, Cardiac, Cell Line (PMID 27744045)
- Adrenochrome results in increased positive regulation of cell death, in Myocytes, Cardiac, Cells, Cultured (PMID 27744045)
- N'-(1-(2-(4-(4,4,5,5-tetramethyl-1,3,2-dioxaborolan-2-yl)benzyloxy)phenyl)ethylidene)isonicotinohydrazide inhibits the reaction [Adrenochrome results in increased positive regulation of cell death], in Myoblasts, Cardiac, Cell Line (PMID 27744045)
- N'-(1-(2-(4-(4,4,5,5-tetramethyl-1,3,2-dioxaborolan-2-yl)benzyloxy)phenyl)ethylidene)isonicotinohydrazide inhibits the reaction [Adrenochrome results in increased positive regulation of cell death], in Myocytes, Cardiac, Cells, Cultured (PMID 27744045)
- N'-(1-(2-(4-(4,4,5,5-tetramethyl-1,3,2-dioxaborolan-2-yl)benzyloxy)phenyl)ethylidene)isonicotinohydrazide metabolite inhibits the reaction [Adrenochrome results in increased positive regulation of cell death], in Myoblasts, Cardiac, Cell Line (PMID 27744045)
- N'-(1-(2-(4-(4,4,5,5-tetramethyl-1,3,2-dioxaborolan-2-yl)benzyloxy)phenyl)ethylidene)isonicotinohydrazide metabolite inhibits the reaction [Adrenochrome results in increased positive regulation of cell death], in Myocytes, Cardiac, Cells, Cultured (PMID 27744045)
- Adrenochrome results in increased positive regulation of reactive oxygen species biosynthetic process, in Myoblasts, Cardiac, Cell Line (PMID 27744045)
- N'-(1-(2-(4-(4,4,5,5-tetramethyl-1,3,2-dioxaborolan-2-yl)benzyloxy)phenyl)ethylidene)isonicotinohydrazide inhibits the reaction [Adrenochrome results in increased positive regulation of reactive oxygen species biosynthetic process], in Myoblasts, Cardiac, Cell Line (PMID 27744045)
- N'-(1-(2-(4-(4,4,5,5-tetramethyl-1,3,2-dioxaborolan-2-yl)benzyloxy)phenyl)ethylidene)isonicotinohydrazide metabolite inhibits the reaction [Adrenochrome results in increased positive regulation of reactive oxygen species biosynthetic process], in Myoblasts, Cardiac, Cell Line (PMID 27744045)
- [Caffeine affects regulation of metabolic process] which results in increased abundance of Adrenochrome, in Serum (PMID 31568846)
- Adrenochrome results in increased xenobiotic metabolic process, in Myoblasts, Cardiac, Cell Line (PMID 27744045)
- [Adrenochrome results in increased xenobiotic metabolic process] which results in increased metabolism of N'-(1-(2-(4-(4,4,5,5-tetramethyl-1,3,2-dioxaborolan-2-yl)benzyloxy)phenyl)ethylidene)isonicotinohydrazide, in Myoblasts, Cardiac, Cell Line (PMID 27744045)
- [[Adrenochrome results in increased xenobiotic metabolic process] which results in increased metabolism of N'-(1-(2-(4-(4,4,5,5-tetramethyl-1,3,2-dioxaborolan-2-yl)benzyloxy)phenyl)ethylidene)isonicotinohydrazide] which results in increased chemical synthesis of Iron Chelating Agents, in Myoblasts, Cardiac, Cell Line (PMID 27744045)
